Prkcd (protein kinase C, delta)
Mus musculus, PhosphoSitePlus regulatory sites

Protein type: EC 2.7.11.13; KINASE; Kinase, protein; Nuclear receptor co-regulator; Protein kinase, AGC; Protein kinase, Ser/Thr (non-receptor); Protein kinase, tyrosine (non-receptor); Tumor suppressor
UniProt: P28867

Modified sites with a known effect (8):
- Y64 phosphorylation: TTFDAHIyEGRVIQI | function: molecular association, regulation; intracellular localization; enzymatic activity, inhibited | process: carcinogenesis, inhibited; apoptosis, induced | protein binding: KPNA2 (induced) | note: PKCD-induced apoptosis | PMID 11739733; 11812791; 18059334; 21865164
- Y155 phosphorylation: IKQAKIHyIKNHEFI | function: protein degradation; molecular association, regulation; intracellular localization | process: cell cycle regulation; cell motility, induced; apoptosis, induced; cell adhesion, induced; apoptosis, inhibited; cell growth, altered | protein binding: KPNA2 (induced) | note: induces O2 production and NET formation, increases permeability, regulates inflammation; PKCD-induced apoptosis | PMID 10783308; 10945993; 15774464; 18059334; 21865164; 30095599
- Y187 phosphorylation: WGLNKQGyKCRQCNA | domain C1_1 | function: molecular association, regulation; intracellular localization | process: apoptosis, induced; transcription, altered | protein binding: Fyn (induced) | PMID 10945993; 11739733
- Y311 phosphorylation: TTESVGIyQGFEKKP | function: intracellular localization; phosphorylation; enzymatic activity, induced | process: apoptosis, induced | note: induces cardiac fibrosis | PMID 27531930; 33932405; 33995031; 37983238
- Y523 phosphorylation: EILQGLKySFSVDWW | domain Pkinase | function: intracellular localization; phosphorylation; enzymatic activity, induced | note: phosphorylation of PKCG, localization of PKCD and PKCG | PMID 27531930
- Y565 phosphorylation: IRVDTPHyPRWITKE | domain Pkinase | function: enzymatic activity, inhibited | process: carcinogenesis, inhibited | PMID 11812791
- S643 phosphorylation: LNEKPQLsFSDKNLI | domain Pkinase_C | function: intracellular localization; enzymatic activity, induced | note: PKC-delta phosphorylation mediates monocytic differentiation of 32D myeloid progenitor cells. | PMID 15731106; 9305920
- S662 phosphorylation: QEAFHGFsFVNPKFE | domain Pkinase_C | function: intracellular localization | PMID 15731106
